Organism: Saccharolobus islandicus (strain M.14.25 / Kamchatka #1) (Sulfolobus islandicus)

Sub-pathway: spermidine from putrescine
Step 1 of 1: Polyamine aminopropyltransferase, gene speE (M1425_1386), UniProt C3MVE5, EC 2.5.1.16
  S-adenosyl 3-(methylsulfanyl)propylamine + putrescine = S-methyl-5'-thioadenosine + spermidine + H(+) [RHEA:12721]
  Location: Cytoplasm
  Evidence for the pathway: by sequence model

Pathway: spermidine biosynthesis (amine and polyamine biosynthesis) in Saccharolobus islandicus (strain M.14.25 / Kamchatka #1) (Sulfolobus islandicus).
